Over-view of aging, proteotoxicity and Hsps
Heat shock proteins and Drosophila aging. John Tower. Exp Gerontol. ;46(5):355-362. PMC3018744, F1

Over-view of aging, proteotoxicity and Hsps. Three pathways, the sex-determination pathway (X/Y), the insulin/IGF1-like signaling pathway (IIS), and the target of rapamycin pathway (TOR) promote differentiation, sexual differentiation and growth. This differentiation and growth is epistatic to the antagonistic pleiotropic activities of numerous genes, thereby inhibiting optimal maintenance of the genome and mitochondria. Mitochondrial failure results in decreased production of ATP and increased production of ROS, resulting in the accumulation of abnormal proteins and proteotoxicity. Denatured proteins and ROS cause chronic induction of Hsp genes (indicated in red) providing one predictive biomarker of aging. Lipids, proteins and carbohydrates undergo complex cross-linking and biochemical changes to produce the autofluorescent age pigment called lipofuscin (indicated in red), another biomarker of aging. Normally regulated expression of Hsps can favor longevity by counteracting proteotoxicity, inhibiting apoptosis, and possibly other mechanisms.

Possible Drosophila melanogaster genes, matched automatically to the figure's text: tor, mTor, ap, foxo, p53
